3,3',5-triiodo-L-thyronine (Homo sapiens): relations recorded in Recon X
The pairs below are inferred automatically from reactions and complexes. Any citations are for those, not for the pair itself.

3,3',5-triiodo-L-thyronine is produced from 3,5-diiodo-L-tyrosine [PMID 2997169, 3153466, 3475693]; 3-iodo-L-tyrosine [PMID 2997169, 3153466, 3475693]; hydrogen peroxide [PMID 2997169, 3153466, 3475693].
3,3',5-triiodo-L-thyronine is used to produce 3,3',5-triiodo-L-thyronine sulfate [PMID 11535246, 15293241]; UDP(3-) [PMID 7263841, 8405382]; adenosine 3',5'-bismonophosphate(4-) [PMID 11535246, 15293241].
3,3',5-triiodo-L-thyronine reacts with 3'-phosphonato-5'-adenylyl sulfate(4-) [PMID 11535246, 15293241]; UDP-alpha-D-glucuronate(3-) [PMID 7263841, 8405382].